MNXR202054: reaction in the MetaNetX namespace

Reaction: S-adenosyl-L-homocysteine (MNXM1102167) + taxifolin 3'-methyl ether (MNXM124925) + H(+) (MNXM1) = S-adenosyl-L-methionine (MNXM1363767) + taxifolin (MNXM1370061)
Mass and charge balanced.
Compounds:
- S-adenosyl-L-homocysteine (MNXM1102167; chebi:57856), C14H20N6O5S, charge 0, SMILES NC1=NC=NC2=C1N=CN2[C@@H]1O[C@H](CSCC[C@H]([NH3+])C(=O)[O-])[C@@H](O)[C@H]1O
- taxifolin 3'-methyl ether (MNXM124925; chebi:175075), C16H14O7, charge 0, SMILES COC1=C(O)C=CC(C2OC3=C(C(=O)C2O)C(O)=CC(O)=C3)=C1
- H(+) (MNXM1; mnx:PROTON), H, charge 1, SMILES [H+]
- S-adenosyl-L-methionine (MNXM1363767; chebi:59789), C15H23N6O5S, charge 1, SMILES C[S+](CC[C@H]([NH3+])C(=O)[O-])C[C@H]1O[C@@H](N2C=NC3=C2N=CN=C3N)[C@H](O)[C@@H]1O
- taxifolin (MNXM1370061; metacycM:Dihydroquercetins), C15H12O7, charge 0, SMILES O=C1C2=C(C=C(O)C=C2O)OC(C2=CC=C(O)C(O)=C2)[C@H]1O

The same reaction in each source database:
- Rhea 74187: taxifolin + S-adenosyl-L-methionine = taxifolin 3'-methyl ether + S-adenosyl-L-homocysteine + H(+)
